Epirubicin Drug Metabolism Action Pathway (SMP0142902)

Organism: Homo sapiens
Category: Drug Action

Compounds and other labels in the diagram
Epirubicin